# glycolate dehydrogenase FAD-linked subunit
KEGG ortholog K00104
Symbol: glcD
EC: 1.1.99.14

[Reactions catalysed]
* Glycolate + Oxygen <=> Glyoxylate + Hydrogen peroxide (R00475)
* Glycolate + Acceptor <=> Glyoxylate + Reduced acceptor (R00476)

[Pathways]
* Glyoxylate and dicarboxylate metabolism (map00630)
* Metabolic pathways (map01100)
* Biosynthesis of secondary metabolites (map01110)
* Microbial metabolism in diverse environments (map01120)

[Functional classification]
* Enzymes > 1. Oxidoreductases > 1.1  Acting on the CH-OH group of donors > 1.1.99  With unknown physiological acceptors > 1.1.99.14  glycolate dehydrogenase

[Genes in model organisms]
* Escherichia coli K-12 MG1655: glcD
* Bacillus subtilis subsp. subtilis 168: glcD
* Mycobacterium tuberculosis H37Rv: Rv1257c
* Pseudomonas aeruginosa PAO1: glcD
* Synechocystis sp. PCC 6803: glcD

[Cross-references]
* COG: COG0277
* GO: 0019154

[References]
* Lord JM. Glycolate oxidoreductase in Escherichia coli. Biochim Biophys Acta 267:227-37 (1972) PMID:4557653
* Pellicer MT et al. glc locus of Escherichia coli: characterization of genes encoding the subunits of glycolate oxidase and the glc regulator protein. J Bacteriol 178:2051-9 (1996) PMID:8606183
